Adenovirus early region 3 RIDA protein limits NFKB signaling through stress-activated EGF receptors
Adenovirus early region 3 RIDα protein limits NFκB signaling through stress-activated EGF receptors. Xuehuo Zeng, et al. PLoS Pathog. 2019 Aug;15(8):e1008017. PMC6715251, F9

The following model integrates published data and results of this study (highlighted with blue and red numbers respectively). Step 1: HAdV-C2 internalization is mediated by sequential binding to host cell proteins CAR (coxsackie/adenovirus receptor) and αV integrins [,]. Step 2: The interaction between HAdV-C2 and αV integrins activates a PI3K/Akt signaling pathway contributing to NFκB-dependent cytokine expression through phosphorylation and consequent degradation of IκB inhibitory protein [,]. Step 3: Similar to other cell stresses, capsid escape to cytosol activates a p38-MAPK/MK2 signaling cascade []. Step 4: Adenovirus exposure induces phosphorylation of EGFR residues Ser1046/1047, which are known p38-MAPK/MK2 substrates required for stress-induced internalization from clathrin-coated pits []. Step 5: Stress-internalized EGFRs are sorted to ILVs with the capacity to back-fuse with MVB limiting membranes under regulation of Hrs, Tsg101, and Alix. Step 6: Adenovirus cell entry activates an EGFR signaling pathway leading to phosphorylation of the Thr254-Pro motif in NFκB-p65. Step 7: Stress-induced EGFR signaling is associated with accumulation of nuclear NFκB-p65 protein and enhanced NFκB gene transcription. Step 8: PhosphoThr254-Pro is a known substrate for Pin1, which attenuates negative feedback control of NFκB activity by preventing IκB rebinding and nuclear exit []. Step 9: RIDα-C2 attenuates stress-induced EGFR signaling from MVB limiting membranes through an interaction with Alix 3 to 4 hours post-infection. Step 10: The interaction between RIDα-C2 and RILP induces lysosome-mediated EGFR degradation without affecting autophagy, in the absence of functional Rab7.

Candidate Homo sapiens genes, from OCR of the figure and alias matching: EGFR, RILP, PIN1
